1-phenyl-7-(3,4-dihydroxyphenyl)-hepta-1,3-dien-5-one (cpd23290) in ModelSEED biochemistry

formula C19H18O3, charge 0, mass 294.0; SMILES O=C(/C=C/C=C/c1ccccc1)CCc1ccc(O)c(O)c1; InChIKey NDNXUPPJUCZTKB-KBXRYBNXSA-N

MetaCyc CPD-12202

Formed in:
- (4E,6E)-1-(4-hydroxyphenyl)-7-phenylhepta-4,6-dien-3-one => 1-phenyl-7-(3,4-dihydroxyphenyl)-hepta-1,3-dien-5-one (rxn21578)
Consumed in:
- 1-phenyl-7-(3,4-dihydroxyphenyl)-hepta-1,3-dien-5-one <=> 6 H+ + 1H-phenalen-1-one, 2,6-dihydroxy-9-phenyl- (rxn21574)
- 1-phenyl-7-(3,4-dihydroxyphenyl)-hepta-1,3-dien-5-one <=> 2 H+ + 4-[(4E,6E)-3-oxo-7-phenylhepta-4,6-dien-1-yl]cyclohexa-3,5-diene-1,2-dione (rxn21576)